Organism: Pseudomonas aeruginosa PAO1
Location: Cell inner membrane; Multi-pass membrane protein
General function: Involved in transporter activity
Specific function: Part of the ABC transporter complex cysAWTP (TC 3.A.1.6.1) involved in sulfate/thiosulfate import. Probably responsible for the translocation of the substrate across the membrane

Reactions:
Adenosine triphosphate + Water + Sulfate => Adenosine diphosphate + Phosphate + Hydrogen ion + Sulfate + ADP

Metabolites:
Adenosine triphosphate; ADP; Hydrogen ion; Molybdate; Phosphate; Selenite; Selenocystathionine; Sulfate; Thiosulfate; Water

Gene Ontology:
Component: cell part; integral to membrane; intrinsic to membrane; membrane; membrane part
Function: anion transmembrane transporter activity; inorganic anion transmembrane transporter activity; ion transmembrane transporter activity; substrate-specific transmembrane transporter activity; sulfate transmembrane transporter activity; transmembrane transporter activity; transporter activity; uptake transmembrane transporter activity
Process: anion transport; establishment of localization; inorganic anion transport; ion transport; sulfate transport; transport

Protein: Sulfate transport system permease protein cysW (cysW, PA0281)